Reaction: N-(hexadecanoyl)-sphing-4-enine + Phosphatidyl choline(plasmodium,C16:0,C16:0) = Diacylglycerol(plasmodium,C16:0,C16:0) + N-(hexadecanoyl)-sphing-4-enine-1-phosphocholine
Not balanced or not checked.

The same reaction in each source database:
- BiGG: N-(hexadecanoyl)-sphing-4-enine-1-phosphocholine + Diacylglycerol(plasmodium,C16:0,C16:0) = N-(hexadecanoyl)-sphing-4-enine + Phosphatidyl choline(plasmodium,C16:0,C16:0)

Names: SMSg 18 1 16 0 pchol 16 0 16 0

Source identifiers: BiGG SMSg_18_1_16_0_pchol_16_0_16_0
MetaNetX MNXR162706
